Data on one enzyme class from the literature (BRENDA) (part 3 of 10)
Reaction: Degradation of insulin, glucagon and other polypeptides. No action on proteins
Inhibitors (-) in Homo sapiens: (9R,10S,11S)-10-(2',3'-dimethylbiphenyl-4-yl)-11-(hydroxymethyl)-7-[[2-(trifluoromethyl)phenyl]sulfonyl]-1,7-diazabicyclo[7.2.0]undecan-2-one (half-maximum effective concentration in fluorogenic decapeptide ([(7-methoxycoumarin-4-yl)acetyl]-RPPGFSAFK(Dnp)-OH) cleavage assay: 0.0001 mM) [Maianti 2019]; 1-[(8R,9R,10S)-9-(2',3'-dimethylbiphenyl-4-yl)-6-[[2-(trifluoromethyl)phenyl]sulfonyl]-1,6-diazabicyclo[6.2.0]dec-10-yl]-N,N-dimethylmethanamine (half-maximum effective concentration in fluorogenic decapeptide ([(7-methoxycoumarin-4-yl)acetyl]-RPPGFSAFK(Dnp)-OH) cleavage assay: 0.0001 mM) [Maianti 2019]; 1-[(8R,9R,10S)-9-(2',3'-dimethylbiphenyl-4-yl)-6-[[2-(trifluoromethyl)phenyl]sulfonyl]-1,6-diazabicyclo[6.2.0]dec-10-yl]-N-methylmethanamine (half-maximum effective concentration in fluorogenic decapeptide ([(7-methoxycoumarin-4-yl)acetyl]-RPPGFSAFK(Dnp)-OH) cleavage assay: 0.000007 mM) [Maianti 2019]; 4'-[(8R,9S,10S)-10-(hydroxymethyl)-6-[(2-methylphenyl)sulfonyl]-1,6-diazabicyclo[6.2.0]dec-9-yl]biphenyl-3-ol (half-maximum effective concentration in fluorogenic decapeptide ([(7-methoxycoumarin-4-yl)acetyl]-RPPGFSAFK(Dnp)-OH) cleavage assay: 0.0073 mM) [Maianti 2019]; methyl 5-[[(8R,9S,10S)-9-(2',3'-dimethylbiphenyl-4-yl)-10-(hydroxymethyl)-1,6-diazabicyclo[6.2.0]dec-6-yl]sulfonyl]-1-methyl-1H-pyrrole-2-carboxylate (half-maximum effective concentration in fluorogenic decapeptide ([(7-methoxycoumarin-4-yl)acetyl]-RPPGFSAFK(Dnp)-OH) cleavage assay: above 0.005 mM) [Maianti 2019]; N-(4-[[(8R,9S,10S)-9-(2',3'-dimethylbiphenyl-4-yl)-10-(hydroxymethyl)-1,6-diazabicyclo[6.2.0]dec-6-yl]sulfonyl]-3-methylphenyl)acetamide (half-maximum effective concentration in fluorogenic decapeptide ([(7-methoxycoumarin-4-yl)acetyl]-RPPGFSAFK(Dnp)-OH) cleavage assay: 0.0016 mM) [Maianti 2019]; N-[[(2R,3S,4S)-1-acetyl-3-(2',3'-dimethylbiphenyl-4-yl)-4-(hydroxymethyl)azetidin-2-yl]methyl]-2-(trifluoromethyl)benzenesulfonamide (half-maximum effective concentration in fluorogenic decapeptide ([(7-methoxycoumarin-4-yl)acetyl]-RPPGFSAFK(Dnp)-OH) cleavage assay: 0.000115 mM) [Maianti 2019]; N-[[(2R,3S,4S)-3-(2',3'-dimethylbiphenyl-4-yl)-4-(hydroxymethyl)-1-(prop-2-en-1-yl)azetidin-2-yl]methyl]-2-(trifluoromethyl)benzenesulfonamide (half-maximum effective concentration in fluorogenic decapeptide ([(7-methoxycoumarin-4-yl)acetyl]-RPPGFSAFK(Dnp)-OH) cleavage assay: 0.0001 mM) [Maianti 2019]; N-[[(2R,3S,4S)-3-(2',3'-dimethylbiphenyl-4-yl)-4-(hydroxymethyl)azetidin-2-yl]methyl]-2-(trifluoromethyl)benzenesulfonamide (half-maximum effective concentration in fluorogenic decapeptide ([(7-methoxycoumarin-4-yl)acetyl]-RPPGFSAFK(Dnp)-OH) cleavage assay: 0.0006 mM) [Maianti 2019]
Inhibitors (-) in Homo sapiens: N2-[(2S)-4-(hydroxyamino)-2-(naphthalen-2-ylmethyl)-4-oxobutanoyl]-L-arginyl-L-tryptophyl-L-glutamine (half-maximum effective concentration in fluorogenic decapeptide ([(7-methoxycoumarin-4-yl)acetyl]-RPPGFSAFK(Dnp)-OH) cleavage assay: 0.0000006 mM) [Maianti 2019]; [(3Z,8R,9S,10S)-9-(2',3'-dimethylbiphenyl-4-yl)-6-(6,7,8,9-tetrahydro-5H-imidazo[1,2-a]azepin-3-ylsulfonyl)-1,6-diazabicyclo[6.2.0]dec-3-en-10-yl]methanol (half-maximum effective concentration in fluorogenic decapeptide ([(7-methoxycoumarin-4-yl)acetyl]-RPPGFSAFK(Dnp)-OH) cleavage assay: 0.000042 mM) [Maianti 2019]; [(3Z,8R,9S,10S)-9-(2',3'-dimethylbiphenyl-4-yl)-6-[(1,2-dimethyl-1H-imidazol-5-yl)sulfonyl]-1,6-diazabicyclo[6.2.0]dec-3-en-10-yl]methanol (half-maximum effective concentration in fluorogenic decapeptide ([(7-methoxycoumarin-4-yl)acetyl]-RPPGFSAFK(Dnp)-OH) cleavage assay: 0.000001 mM) [Maianti 2019]; [(3Z,8R,9S,10S)-9-(2',3'-dimethylbiphenyl-4-yl)-6-[(1-ethyl-5-methyl-1H-pyrazol-4-yl)sulfonyl]-1,6-diazabicyclo[6.2.0]dec-3-en-10-yl]methanol (half-maximum effective concentration in fluorogenic decapeptide ([(7-methoxycoumarin-4-yl)acetyl]-RPPGFSAFK(Dnp)-OH) cleavage assay: 0.000016 mM) [Maianti 2019]; [(3Z,8R,9S,10S)-9-(2',3'-dimethylbiphenyl-4-yl)-6-[(1-propyl-1H-pyrazol-5-yl)sulfonyl]-1,6-diazabicyclo[6.2.0]dec-3-en-10-yl]methanol (half-maximum effective concentration in fluorogenic decapeptide ([(7-methoxycoumarin-4-yl)acetyl]-RPPGFSAFK(Dnp)-OH) cleavage assay: 0.000018 mM) [Maianti 2019]; [(3Z,8R,9S,10S)-9-(2',3'-dimethylbiphenyl-4-yl)-6-[(2-methylpyridin-3-yl)sulfonyl]-1,6-diazabicyclo[6.2.0]dec-3-en-10-yl]methanol (half-maximum effective concentration in fluorogenic decapeptide ([(7-methoxycoumarin-4-yl)acetyl]-RPPGFSAFK(Dnp)-OH) cleavage assay: 0.000022 mM) [Maianti 2019]; [(3Z,8R,9S,10S)-9-(2',3'-dimethylbiphenyl-4-yl)-6-[[1-methyl-3-(trifluoromethyl)-1H-pyrazol-4-yl]sulfonyl]-1,6-diazabicyclo[6.2.0]dec-3-en-10-yl]methanol (half-maximum effective concentration in fluorogenic decapeptide ([(7-methoxycoumarin-4-yl)acetyl]-RPPGFSAFK(Dnp)-OH) cleavage assay: 0.000065 mM) [Maianti 2019]; [(8R,9S,10S)-6-(cyclohexylsulfonyl)-9-(2',3'-dimethylbiphenyl-4-yl)-1,6-diazabicyclo[6.2.0]dec-10-yl]methanol (half-maximum effective concentration in fluorogenic decapeptide ([(7-methoxycoumarin-4-yl)acetyl]-RPPGFSAFK(Dnp)-OH) cleavage assay: 0.00046 mM) [Maianti 2019]; [(8R,9S,10S)-6-[(2-methylphenyl)sulfonyl]-9-[2'-methyl-3'-(trifluoromethyl)biphenyl-4-yl]-1,6-diazabicyclo[6.2.0]dec-10-yl]methanol (half-maximum effective concentration in fluorogenic decapeptide ([(7-methoxycoumarin-4-yl)acetyl]-RPPGFSAFK(Dnp)-OH) cleavage assay: 0.000095 mM) [Maianti 2019]
Inhibitors (-) in Homo sapiens: [(8R,9S,10S)-9-(2',3'-dichlorobiphenyl-4-yl)-6-[(2-methylphenyl)sulfonyl]-1,6-diazabicyclo[6.2.0]dec-10-yl]methanol (half-maximum effective concentration in fluorogenic decapeptide ([(7-methoxycoumarin-4-yl)acetyl]-RPPGFSAFK(Dnp)-OH) cleavage assay: 0.000009 mM) [Maianti 2019]; [(8R,9S,10S)-9-(2',3'-dimethylbiphenyl-4-yl)-6-[(1,3-dimethyl-1H-pyrazol-5-yl)sulfonyl]-1,6-diazabicyclo[6.2.0]dec-10-yl]methanol (half-maximum effective concentration in fluorogenic decapeptide ([(7-methoxycoumarin-4-yl)acetyl]-RPPGFSAFK(Dnp)-OH) cleavage assay: 0.000024 mM) [Maianti 2019]; [(8R,9S,10S)-9-(2',3'-dimethylbiphenyl-4-yl)-6-[(1-methyl-1H-imidazol-2-yl)sulfonyl]-1,6-diazabicyclo[6.2.0]dec-10-yl]methanol (half-maximum effective concentration in fluorogenic decapeptide ([(7-methoxycoumarin-4-yl)acetyl]-RPPGFSAFK(Dnp)-OH) cleavage assay: 0.0000005 mM) [Maianti 2019]; [(8R,9S,10S)-9-(2',3'-dimethylbiphenyl-4-yl)-6-[(1-methyl-1H-pyrazol-5-yl)sulfonyl]-1,6-diazabicyclo[6.2.0]dec-10-yl]methanol (half-maximum effective concentration in fluorogenic decapeptide ([(7-methoxycoumarin-4-yl)acetyl]-RPPGFSAFK(Dnp)-OH) cleavage assay: 0.00006 mM) [Maianti 2019]; [(8R,9S,10S)-9-(2',3'-dimethylbiphenyl-4-yl)-6-[(2-methylphenyl)sulfonyl]-1,6-diazabicyclo[6.2.0]dec-10-yl]methanol (half-maximum effective concentration in fluorogenic decapeptide ([(7-methoxycoumarin-4-yl)acetyl]-RPPGFSAFK(Dnp)-OH) cleavage assay: 0.0000015 mM) [Maianti 2019]; [(8R,9S,10S)-9-(2',3'-dimethylbiphenyl-4-yl)-6-[(4-methylpiperazin-1-yl)sulfonyl]-1,6-diazabicyclo[6.2.0]dec-10-yl]methanol (half-maximum effective concentration in fluorogenic decapeptide ([(7-methoxycoumarin-4-yl)acetyl]-RPPGFSAFK(Dnp)-OH) cleavage assay: 0.000032 mM) [Maianti 2019]; [(8R,9S,10S)-9-(2',3'-dimethylbiphenyl-4-yl)-6-[[1-(propan-2-yl)-1H-pyrazol-5-yl]sulfonyl]-1,6-diazabicyclo[6.2.0]dec-10-yl]methanol (half-maximum effective concentration in fluorogenic decapeptide ([(7-methoxycoumarin-4-yl)acetyl]-RPPGFSAFK(Dnp)-OH) cleavage assay: 0.000015 mM) [Maianti 2019]; [(8R,9S,10S)-9-(2',3'-dimethylbiphenyl-4-yl)-6-[[2-(trifluoromethyl)phenyl]sulfonyl]-1,6-diazabicyclo[6.2.0]dec-10-yl]methanol (half-maximum effective concentration in fluorogenic decapeptide ([(7-methoxycoumarin-4-yl)acetyl]-RPPGFSAFK(Dnp)-OH) cleavage assay: 0.000001 mM) [Maianti 2019]; [(8R,9S,10S)-9-(2',5'-dimethylbiphenyl-4-yl)-6-[(2-methylphenyl)sulfonyl]-1,6-diazabicyclo[6.2.0]dec-10-yl]methanol (half-maximum effective concentration in fluorogenic decapeptide ([(7-methoxycoumarin-4-yl)acetyl]-RPPGFSAFK(Dnp)-OH) cleavage assay: 0.000054 mM) [Maianti 2019]
Inhibitors (-) in Homo sapiens: [(8R,9S,10S)-9-(2'-methoxybiphenyl-4-yl)-6-[(2-methylphenyl)sulfonyl]-1,6-diazabicyclo[6.2.0]dec-10-yl]methanol (half-maximum effective concentration in fluorogenic decapeptide ([(7-methoxycoumarin-4-yl)acetyl]-RPPGFSAFK(Dnp)-OH) cleavage assay: 0.00025 mM) [Maianti 2019]; [(8R,9S,10S)-9-(2'-methylbiphenyl-4-yl)-6-[(2-methylphenyl)sulfonyl]-1,6-diazabicyclo[6.2.0]dec-10-yl]methanol (half-maximum effective concentration in fluorogenic decapeptide ([(7-methoxycoumarin-4-yl)acetyl]-RPPGFSAFK(Dnp)-OH) cleavage assay: 0.000032 mM) [Maianti 2019]; [(8R,9S,10S)-9-(3',4'-dimethylbiphenyl-4-yl)-6-[(2-methylphenyl)sulfonyl]-1,6-diazabicyclo[6.2.0]dec-10-yl]methanol (half-maximum effective concentration in fluorogenic decapeptide ([(7-methoxycoumarin-4-yl)acetyl]-RPPGFSAFK(Dnp)-OH) cleavage assay: 0.00014 mM) [Maianti 2019]; [(8R,9S,10S)-9-(3',5'-dimethylbiphenyl-4-yl)-6-[(2-methylphenyl)sulfonyl]-1,6-diazabicyclo[6.2.0]dec-10-yl]methanol (half-maximum effective concentration in fluorogenic decapeptide ([(7-methoxycoumarin-4-yl)acetyl]-RPPGFSAFK(Dnp)-OH) cleavage assay: 0.000061 mM) [Maianti 2019]; [(8R,9S,10S)-9-(3'-chloro-2'-methylbiphenyl-4-yl)-6-[(2-methylphenyl)sulfonyl]-1,6-diazabicyclo[6.2.0]dec-10-yl]methanol (half-maximum effective concentration in fluorogenic decapeptide ([(7-methoxycoumarin-4-yl)acetyl]-RPPGFSAFK(Dnp)-OH) cleavage assay: 0.000035 mM) [Maianti 2019]; [(8R,9S,10S)-9-(3'-fluoro-2'-methylbiphenyl-4-yl)-6-[(2-methylphenyl)sulfonyl]-1,6-diazabicyclo[6.2.0]dec-10-yl]methanol (half-maximum effective concentration in fluorogenic decapeptide ([(7-methoxycoumarin-4-yl)acetyl]-RPPGFSAFK(Dnp)-OH) cleavage assay: 0.00007 mM) [Maianti 2019]; [(8R,9S,10S)-9-(3'-fluorobiphenyl-4-yl)-6-[(2-methylphenyl)sulfonyl]-1,6-diazabicyclo[6.2.0]dec-10-yl]methanol (half-maximum effective concentration in fluorogenic decapeptide ([(7-methoxycoumarin-4-yl)acetyl]-RPPGFSAFK(Dnp)-OH) cleavage assay: 0.00007 mM) [Maianti 2019]; [(8R,9S,10S)-9-(3'-methoxybiphenyl-4-yl)-6-[(2-methylphenyl)sulfonyl]-1,6-diazabicyclo[6.2.0]dec-10-yl]methanol (half-maximum effective concentration in fluorogenic decapeptide ([(7-methoxycoumarin-4-yl)acetyl]-RPPGFSAFK(Dnp)-OH) cleavage assay: 0.0005 mM) [Maianti 2019]; [(8R,9S,10S)-9-(3'-methylbiphenyl-4-yl)-6-[(2-methylphenyl)sulfonyl]-1,6-diazabicyclo[6.2.0]dec-10-yl]methanol (the inhibitor fully blocks insulin degradation in a concentration-dependent manner, while only weakly and partially inhibiting glucagon degradation. It inhibits wild-type enzyme, but does not inhibit A479L exo-site variant. It displays decreased affinity) [Maianti 2019]
Inhibitors (-) in Homo sapiens: [(8R,9S,10S)-9-(biphenyl-4-yl)-6-[(2-methylphenyl)sulfonyl]-1,6-diazabicyclo[6.2.0]dec-10-yl]methanol (half-maximum effective concentration in fluorogenic decapeptide ([(7-methoxycoumarin-4-yl)acetyl]-RPPGFSAFK(Dnp)-OH) cleavage assay: 0.0004 mM) [Maianti 2019]; [(8R,9S,10S)-9-[3'-fluoro-2'-(trifluoromethyl)biphenyl-4-yl]-6-[(2-methylphenyl)sulfonyl]-1,6-diazabicyclo[6.2.0]dec-10-yl]methanol (half-maximum effective concentration in fluorogenic decapeptide ([(7-methoxycoumarin-4-yl)acetyl]-RPPGFSAFK(Dnp)-OH) cleavage assay: 0.00017 mM) [Maianti 2019]; [(8R,9S,10S)-9-[4-(1,3-benzodioxol-5-yl)phenyl]-6-[(2-methylphenyl)sulfonyl]-1,6-diazabicyclo[6.2.0]dec-10-yl]methanol (half-maximum effective concentration in fluorogenic decapeptide ([(7-methoxycoumarin-4-yl)acetyl]-RPPGFSAFK(Dnp)-OH) cleavage assay: 0.0029 mM) [Maianti 2019]
Ki in Homo sapiens: inhibition kinetics, overview [Ralat 2009]
IC50 in Homo sapiens: 0.11 mM for bacitracin (recombinant wild-type enzyme, in in presence of ATP) [Im 2007]; 0.18 mM for bacitracin (recombinant mutant D426C/K899C, in in presence of ATP) [Im 2007]; 0.2 mM for bacitracin (recombinant mutant D426C/K899C, in absence of ATP) [Im 2007]; 0.4 mM for bacitracin (recombinant wild-type enzyme, in absence of ATP) [Im 2007]; 0.9 mM for hydrogen peroxide (pH 8.0, 37°C) [Ralat 2009]; 1.2 mM for S-nitrosoglutathione (pH 8.0, 37°C) [Ralat 2009]; 0.04 mM for protein ANP (pH not specified in the publication, 37°C) [Ralat 2011a]; 0.07 mM for protein CNP (pH not specified in the publication, 37°C) [Ralat 2011a]; 0.12 mM for protein BNP (pH not specified in the publication, 37°C) [Ralat 2011a]; 0.8 mM for urodilatin (pH not specified in the publication, 37°C) [Ralat 2011a]; 1.3 mM for protein DNP (pH not specified in the publication, 37°C) [Ralat 2011a]; 0.001 mM for Ub1-72 (pH not specified in the publication, 37°C) [Ralat 2011b]; 0.09 mM for ubiquitin (pH not specified in the publication, 37°C) [Ralat 2011b]; 0.1 mM for Ub1-72 (pH not specified in the publication, 37°C) [Ralat 2011b]; 0.0001 mM for ((((S)-2-(1H-imidazol-4-yl)-1-methylcarbamoylethylcarbamoyl)-methyl)-(3-phenyl-propyl)-amino)-acetic acid (in HEPES 50 mM, NaCl 100 mM, pH 7.4, at 37°C) [Charton 2014]; 0.0003 mM for (S)-2-(2-(benzyl-carboxymethyl-amino)-acetylamino)-3-(1H-imidazol-4-yl)-propionic acid isopropyl ester (in HEPES 50 mM, NaCl 100 mM, pH 7.4, at 37°C) [Charton 2014]; 0.0004 mM for (S)-2-(2-(carboxymethyl-(n-hexyl)-amino)-acetylamino)-3-(1H-imidazol-4-yl)-propionic acid methyl ester (in HEPES 50 mM, NaCl 100 mM, pH 7.4, at 37°C) [Charton 2014]; 0.0004 mM for (S)-2-(2-(carboxymethyl-(3-phenyl-propyl)-amino)-acetylamino)-3-(1H-imidazol-4-yl)-propionic acid tert-butyl ester (in HEPES 50 mM, NaCl 100 mM, pH 7.4, at 37°C) [Charton 2014]; 0.0004 mM for ((((S)-1-benzylcarbamoyl-2-(1H-imidazol-4-yl)-ethylcarbamoyl)-methyl)-(3-phenyl-propyl)-amino)-acetic acid (in HEPES 50 mM, NaCl 100 mM, pH 7.4, at 37°C) [Charton 2014]; 0.0005 mM for ((((S)-2-(1H-imidazol-4-yl)-1-(3-methyl-(1,2,4)oxadiazol-5-yl)-ethylcarbamoyl)-methyl)-(3-phenyl-propyl)-amino)-acetic acid (in HEPES 50 mM, NaCl 100 mM, pH 7.4, at 37°C) [Charton 2014]; 0.0006 mM for (S)-2-(2-(carboxymethyl-(4-phenyl-butyl)-amino)-acetylamino)-3-(1H-imidazol-4-yl)-propionic acid methyl ester (in HEPES 50 mM, NaCl 100 mM, pH 7.4, at 37°C) [Charton 2014]; 0.0006 mM for (S)-2-(2-(carboxymethyl-(1-methyl-3-phenyl-propyl)-amino)-acetylamino)-3-(1H-imidazol-4-yl)-propionic acid methyl ester (in HEPES 50 mM, NaCl 100 mM, pH 7.4, at 37°C) [Charton 2014]
IC50 in Homo sapiens: 0.0006 mM for (S)-2-(2-(benzyl-carboxymethyl-amino)-acetylamino)-3-(3H-imidazol-4-yl)-propionic acid isobutyl ester (in HEPES 50 mM, NaCl 100 mM, pH 7.4, at 37°C) [Charton 2014]; 0.0006 mM for (benzyl-(((S)-2-(1H-imidazol-4-yl)-1-methylcarbamoylethylcarbamoyl)-methyl)-amino)-acetic acid (in HEPES 50 mM, NaCl 100 mM, pH 7.4, at 37°C) [Charton 2014]; 0.0008 mM for (S)-2-(2-(benzyl-carboxymethyl-amino)-acetylamino)-3-(1H-imidazol-4-yl)-propionic acid tert-butyl ester (in HEPES 50 mM, NaCl 100 mM, pH 7.4, at 37°C) [Charton 2014]; 0.001 mM for (S)-2-(2-(carboxymethyl-(3-phenyl-propyl)-amino)-acetylamino)-3-(1H-imidazol-4-yl)-propionic acid methyl ester (in HEPES 50 mM, NaCl 100 mM, pH 7.4, at 37°C) [Charton 2014]; 0.0012 mM for (S)-2-(2-(carboxymethyl-naphthalen-2-ylmethyl-amino)-acetylamino)-3-(1H-imidazol-4-yl)-propionic acid methyl ester (in HEPES 50 mM, NaCl 100 mM, pH 7.4, at 37°C) [Charton 2014]; 0.0012 mM for (S)-2-(2-(carboxymethyl-(2-(1H-indol-3-yl)-ethyl)-amino)-acetylamino)-3-(1H-imidazol-4-yl)-propionic acid methyl ester (in HEPES 50 mM, NaCl 100 mM, pH 7.4, at 37°C) [Charton 2014]; 0.0014 mM for (S)-2-(2-(carboxymethyl-phenethyl-amino)-acetylamino)-3-(1H-imidazol-4-yl)-propionic acid methyl ester (in HEPES 50 mM, NaCl 100 mM, pH 7.4, at 37°C) [Charton 2014]; 0.0014 mM for (benzyl-(((S)-1-carbamoyl-2-(1H-imidazol-4-yl)-ethylcarbamoyl)-methyl)-amino)-acetic acid (in HEPES 50 mM, NaCl 100 mM, pH 7.4, at 37°C) [Charton 2014]; 0.0014 mM for (benzyl-(((S)-1-benzylcarbamoyl-2-(1H-imidazol-4-yl)-ethylcarbamoyl)-methyl)-amino)-acetic acid (in HEPES 50 mM, NaCl 100 mM, pH 7.4, at 37°C) [Charton 2014]; 0.0016 mM for ((((S)-2-hydroxy-1-(1H-imidazol-4-ylmethyl)-ethylcarbamoyl)-methyl)-(3-phenyl-propyl)-amino)-acetic acid (in HEPES 50 mM, NaCl 100 mM, pH 7.4, at 37°C) [Charton 2014]; 0.0017 mM for (S)-2-(2-(carboxymethyl-(4-methyl-benzyl)-amino)-acetylamino)-3-(1H-imidazol-4-yl)-propionic acid methyl ester (in HEPES 50 mM, NaCl 100 mM, pH 7.4, at 37°C) [Charton 2014]; 0.002 mM for (S)-2-(2-(carboxymethyl-(4-trifluoromethyl-benzyl)-amino)-acetylamino)-3-(1H-imidazol-4-yl)-propionic acid methyl ester (in HEPES 50 mM, NaCl 100 mM, pH 7.4, at 37°C) [Charton 2014]; 0.0025 mM for (S)-2-(2-(carboxymethyl-(4-fluoro-benzyl)-amino)-acetylamino)-3-(1H-imidazol-4-yl)-propionic acid methyl ester (in HEPES 50 mM, NaCl 100 mM, pH 7.4, at 37°C) [Charton 2014]; 0.0029 mM for (S)-2-(2-(benzyl-carboxymethyl-amino)-acetylamino)-3-(1H-imidazol-4-yl)-propionic acid methyl ester (in HEPES 50 mM, NaCl 100 mM, pH 7.4, at 37°C) [Charton 2014]
IC50 in Homo sapiens: 0.0029 mM for (S)-2-(2-((4-tert-butyl-benzyl)-carboxymethyl-amino)-acetylamino)-3-(1H-imidazol-4-yl)-propionic acid methyl ester (in HEPES 50 mM, NaCl 100 mM, pH 7.4, at 37°C) [Charton 2014]; 0.0032 mM for (S)-2-(2-(benzyl-hydroxycarbamoylmethyl-amino)-acetylamino)-3-(1H-imidazol-4-yl)-propionic acid methyl ester (in HEPES 50 mM, NaCl 100 mM, pH 7.4, at 37°C) [Charton 2014]; 0.0036 mM for 3-(((S)-1-methoxy-1-oxo-3-imidazol-2-yl)carbamoyl)-1,2,3,4-tetrahydroisoquinoline-2-ethanoic acid (in HEPES 50 mM, NaCl 100 mM, pH 7.4, at 37°C) [Charton 2014]; 0.0041 mM for (benzyl-(((S)-2-hydroxy-1-(1H-imidazol-4-ylmethyl)-ethylcarbamoyl)-methyl)-amino)-acetic acid (in HEPES 50 mM, NaCl 100 mM, pH 7.4, at 37°C) [Charton 2014]; 0.0063 mM for (S)-2-(2-(carboxymethyl-pyridin-4-ylmethyl-amino)-acetylamino)-3-(1H-imidazol-4-yl)-propionic acid methyl ester (in HEPES 50 mM, NaCl 100 mM, pH 7.4, at 37°C) [Charton 2014]; 0.0069 mM for (benzyl-(((S)-1-dimethylcarbamoyl-2-(1H-imidazol-4-yl)-ethylcarbamoyl)-methyl)-amino)-acetic acid (in HEPES 50 mM, NaCl 100 mM, pH 7.4, at 37°C) [Charton 2014]; 0.0125 mM for (S)-2-(2-(benzyl-(2-hydroxy-3,4-dioxo-cyclobut-1-enyl)-amino)-acetylamino)-3-(1H-imidazol-4-yl)-propionic acid methyl ester (in HEPES 50 mM, NaCl 100 mM, pH 7.4, at 37°C) [Charton 2014]; 0.0363 mM for (S)-2-(2-(benzyl-carboxymethyl-amino)-acetylamino)-5-guanidino-pentanoic acid methyl ester (in HEPES 50 mM, NaCl 100 mM, pH 7.4, at 37°C) [Charton 2014]; 0.000015 mM for methyl [(2S)-2-[4-([5-[4-([(2S)-2-[(3S)-3-amino-2-oxopiperidin-1-yl]-2-cyclohexylacetyl]amino)phenyl]pentyl]oxy)phenyl]-3-(quinolin-3-yl)butyl]carbamate (37°C, pH 7.5) [Durham 2015]; 0.000018 mM for methyl [(2S)-2-(5-[5-[4-([(2S)-2-[(3S)-3-amino-2-oxopiperidin-1-yl]-2-cyclohexylacetyl]amino)phenyl]pentyl]-2-fluorophenyl)-3-(quinolin-3-yl)propyl]carbamate (37°C, pH 7.5) [Durham 2015]
KM in Homo sapiens: 0.00002 mM for Insulin [Kurochkin 2001]; 0.0000657 mM for Insulin (isoform 15a-IDE, pH 7.4, 37°C) [Farris 2005]; 0.000222 mM for Insulin (isoform 15b-IDE, pH 7.4, 37°C) [Farris 2005]; 0.00123 mM for amyloid beta-protein (isoform 15a-IDE, pH 7.4, 37°C) [Farris 2005]; 0.00252 mM for amyloid beta-protein (isoform 15b-IDE, pH 7.4, 37°C) [Farris 2005]; 0.025 mM for amyloid beta-peptide1-40 (recombinant wild-type enzyme, pH 7.4, 37°C) [Im 2007]; 0.027 mM for amyloid beta-peptide1-40 (recombinant mutant D426C/K899C, pH 7.4, 37°C) [Im 2007]; 4.2 mM for bradykinin (pH 7.3, 37°C) [Malito 2008]; 7.3 mM for kallidin (pH 7.3, 37°C) [Malito 2008]; 1.2 mM for Dabcyl-Tyr-Glu-Val-His-His-Gln-Lys-Leu-Val-Phe-Phe-Ala-Glu-Asp-Val-Gly-Glu(EDANS)-NH2 (pH 7.3, 37°C, presence of 0.04 mM somatostatin) [Ciaccio 2009]; 2.3 mM for Dabcyl-Tyr-Glu-Val-His-His-Gln-Lys-Leu-Val-Phe-Phe-Ala-Glu-Asp-Val-Gly-Glu(EDANS)-NH2 (pH 7.3, 37°C) [Ciaccio 2009]; 2.5 mM for amyloid beta1-40 (pH 7.3, 37°C) [Ciaccio 2009]; 7.5 mM for Somatostatin (pH 7.3, 37°C) [Ciaccio 2009]; kinetics of wild-type IDE, IDE mutants, and IDE modified at Cys residues by H2O2 or S-nitrosoglutathione, with substrate amyloidbeta, overview. IDE exhibits substantially different enzyme kinetic parameters with the longer peptide amyloidbeta as compared with a shorter peptide substrate, the bradykinin-mimetic substrate V [Ralat 2009]; 0.08 mM for amyloid beta (pH 8.0, 37°C, wild-type enzyme) [Ralat 2009]; amyloid beta degradation kinetics in presence or absence of activators [Cabrol 2009]; kinetics, overview [Zhang 2010]; 0.000052 mM for Insulin (pH 7.7, 37°C) [Zhang 2010]; 0.000055 mM for insulin-like peptide 3 (pH 7.7, 37°C) [Zhang 2010]; 0.0001 mM for Insulin (pH not specified in the publication, temperature not specified in the publication) [Hulse 2009]; 0.0091 mM for Abz-GGFLRKHGQ-EDDnp (pH 7.4, 37°C, IDE:IDE mutant E111F/Y609F) [Song 2011]; 0.0109 mM for Abz-GGFLRKHGQ-EDDnp (pH 7.4, 37°C, mutant Y609F IDE:IDE mutant E111F) [Song 2011]; 0.0113 mM for Abz-GGFLRKHGQ-EDDnp (pH 7.4, 37°C, mutant Y609F IDE:IDE mutant H112Q) [Song 2011]; 0.0135 mM for Abz-GGFLRKHGQ-EDDnp (pH 7.4, 37°C, IDE:IDE mutant H112Q/Y609F) [Song 2011]; 0.0148 mM for Abz-GGFLRKHGQ-EDDnp (pH 7.4, 37°C, mutant Y609F IDE:IDE mutant E111F/Y609F) [Song 2011]; 0.0192 mM for Abz-GGFLRKHGQ-EDDnp (pH 7.4, 37°C, mutant Y609F IDE:IDE mutant H112Q/Y609F) [Song 2011]; 0.0217 mM for Abz-GGFLRKHGQ-EDDnp (pH 7.4, 37°C, IDE:IDE mutant E111F) [Song 2011]; 0.0232 mM for Abz-GGFLRKHGQ-EDDnp (pH 7.4, 37°C, IDE:IDE mutant H112Q) [Song 2011]
KM in Homo sapiens: 0.0268 mM for Abz-GGFLRKHGQ-EDDnp (pH 7.4, 37°C, mutant Y609F IDE:IDE mutant Y609F) [Song 2011]; 0.0315 mM for Abz-GGFLRKHGQ-EDDnp (pH 7.4, 37°C, IDE:IDE, wild-type) [Song 2011]; 0.0023 mM for amyloid beta-peptide 1-42 (pH not specified in the publication, temperature not specified in the publication) [Abdul-Hay 2012]; 0.0028 mM for amyloid beta-peptide 1-40 (pH not specified in the publication, temperature not specified in the publication) [Abdul-Hay 2012]; 0.0099 mM for (7-methoxycoumarin-4-yl)acetyl-RPPGFSAFK(2,4-dinitrophenyl)-OH (37°C, pH not specified in the publication) [Sharma 2015]; 0.033 mM for Abz-GGFLRKHGQ-EDDnp (pH 7.7, 37°C, wild-type enzyme) [Kurochkin 2017]; 0.035 mM for Abz-GGFLRKHGQ-EDDnp (pH 7.7, 37°C, mutant enzyme K364A) [Kurochkin 2017]; 0.035 mM for Abz-GGFLRKHGQ-EDDnp (pH 7.7, 37°C, mutant enzyme S137A) [Kurochkin 2017]; 0.043 mM for Abz-GGFLRKHGQ-EDDnp (pH 7.7, 37°C, mutant enzyme K898A) [Kurochkin 2017]; 0.044 mM for Abz-GGFLRKHGQ-EDDnp (pH 7.7, 37°C, mutant enzyme F807A) [Kurochkin 2017]; 0.103 mM for Abz-GGFLRKHGQ-EDDnp (pH 7.7, 37°C, mutant enzyme D426A) [Kurochkin 2017]; 0.02 mM for Insulin (pH 7.4, 37°C) [Ivancic 2018]; 0.0047 mM for 7-methoxycoumarin-4-yl-acetyl-RPPGFSAFK-2,4-dinitrophenyl (pH 7.0, 37°C, wild-type enzyme) [Smith-Carpenter 2018]; 0.0049 mM for 7-methoxycoumarin-4-yl-acetyl-RPPGFSAFK-2,4-dinitrophenyl (pH 7.0, 37°C, mutant enzyme R183Q) [Smith-Carpenter 2018]; 0.0056 mM for (7-methoxycoumarin-4-yl)acetyl-KLVFFAEDK(Dnp)-OH (pH 7.0, 37°C, mutant enzyme R183Q) [Smith-Carpenter 2018]; 0.0076 mM for (7-methoxycoumarin-4-yl)acetyl-KLVFFAEDK(Dnp)-OH (pH 7.0, 37°C, wild-type enzyme) [Smith-Carpenter 2018]
kcat in Homo sapiens: 0.017 s-1 for Insulin (isoform 15b-IDE, pH 7.4, 37°C) [Farris 2005]; 0.025 s-1 for Insulin (isoform 15a-IDE, pH 7.4, 37°C) [Farris 2005]; 0.17 s-1 for amyloid beta-protein (isoform 15b-IDE, pH 7.4, 37°C) [Farris 2005]; 0.88 s-1 for amyloid beta-protein (isoform 15a-IDE, pH 7.4, 37°C) [Farris 2005]; 8 s-1 for amyloid beta-peptide1-40 (recombinant wild-type enzyme, pH 7.4, 37°C) [Im 2007]; 20 s-1 for amyloid beta-peptide1-40 (recombinant mutant D426C/K899C, pH 7.4, 37°C) [Im 2007]; 0.38 s-1 for Somatostatin (pH 7.3, 37°C) [Ciaccio 2009]; 8 s-1 for amyloid beta1-40 (pH 7.3, 37°C) [Ciaccio 2009]; 61 s-1 for Dabcyl-Tyr-Glu-Val-His-His-Gln-Lys-Leu-Val-Phe-Phe-Ala-Glu-Asp-Val-Gly-Glu(EDANS)-NH2 (pH 7.3, 37°C, presence of 0.04 mM somatostatin) [Ciaccio 2009]; 62.7 s-1 for Dabcyl-Tyr-Glu-Val-His-His-Gln-Lys-Leu-Val-Phe-Phe-Ala-Glu-Asp-Val-Gly-Glu(EDANS)-NH2 (pH 7.3, 37°C) [Ciaccio 2009]; 70 s-1 for amyloid beta (pH 8.0, 37°C, wild-type enzyme) [Ralat 2009]; 0.0025 s-1 for insulin-like peptide 3 (pH 7.7, 37°C) [Zhang 2010]; 0.05 s-1 for Insulin (pH 7.7, 37°C) [Zhang 2010]; 0.003 s-1 for Abz-GGFLRKHGQ-EDDnp (pH 7.4, 37°C, mutant Y609F IDE:IDE mutant E111F/Y609F) [Song 2011]; 0.01 s-1 for Abz-GGFLRKHGQ-EDDnp (pH 7.4, 37°C, IDE:IDE mutant E111F/Y609F) [Song 2011]; 0.01 s-1 for Abz-GGFLRKHGQ-EDDnp (pH 7.4, 37°C, mutant Y609F IDE:IDE mutant E111F) [Song 2011]; 0.03 s-1 for Abz-GGFLRKHGQ-EDDnp (pH 7.4, 37°C, IDE:IDE mutant H112Q/Y609F) [Song 2011]; 0.03 s-1 for Abz-GGFLRKHGQ-EDDnp (pH 7.4, 37°C, mutant Y609F IDE:IDE mutant Y609F) [Song 2011]; 0.05 s-1 for Abz-GGFLRKHGQ-EDDnp (pH 7.4, 37°C, mutant Y609F IDE:IDE mutant H112Q) [Song 2011]; 0.06 s-1 for Abz-GGFLRKHGQ-EDDnp (pH 7.4, 37°C, mutant Y609F IDE:IDE mutant H112Q/Y609F) [Song 2011]; 0.12 s-1 for Abz-GGFLRKHGQ-EDDnp (pH 7.4, 37°C, IDE:IDE mutant H112Q) [Song 2011]; 0.14 s-1 for Abz-GGFLRKHGQ-EDDnp (pH 7.4, 37°C, IDE:IDE, wild-type) [Song 2011]; 0.1 s-1 for protein DNP (pH not specified in the publication, 37°C) [Ralat 2011a]; 0.2 s-1 for protein BNP (pH not specified in the publication, 37°C) [Ralat 2011a]; 2 s-1 for urodilatin (pH not specified in the publication, 37°C) [Ralat 2011a]; 10 s-1 for protein ANP (pH not specified in the publication, 37°C) [Ralat 2011a]; 20 s-1 for protein CNP (pH not specified in the publication, 37°C) [Ralat 2011a]; 0.028 s-1 for (7-methoxycoumarin-4-yl)acetyl-NPPGFSAFK-2,4-dinitrophenyl (pH not specified in the publication, 37°C) [Ralat 2011b]; 0.0004 s-1 for amyloid beta-peptide 1-42 (pH not specified in the publication, temperature not specified in the publication) [Abdul-Hay 2012]
kcat in Homo sapiens: 0.0022 s-1 for amyloid beta-peptide 1-40 (pH not specified in the publication, temperature not specified in the publication) [Abdul-Hay 2012]; 0.23 s-1 for (7-methoxycoumarin-4-yl)acetyl-RPPGFSAFK(2,4-dinitrophenyl)-OH (37°C, pH not specified in the publication) [Sharma 2015]; 1.13 s-1 for Abz-GGFLRKHGQ-EDDnp (pH 7.7, 37°C, mutant enzyme D426A) [Kurochkin 2017]; 1.68 s-1 for Abz-GGFLRKHGQ-EDDnp (pH 7.7, 37°C, mutant enzyme F807A) [Kurochkin 2017]; 1.7 s-1 for Abz-GGFLRKHGQ-EDDnp (pH 7.7, 37°C, wild-type enzyme) [Kurochkin 2017]; 1.83 s-1 for Abz-GGFLRKHGQ-EDDnp (pH 7.7, 37°C, mutant enzyme K364A) [Kurochkin 2017]; 1.97 s-1 for Abz-GGFLRKHGQ-EDDnp (pH 7.7, 37°C, mutant enzyme S137A) [Kurochkin 2017]; 2.42 s-1 for Abz-GGFLRKHGQ-EDDnp (pH 7.7, 37°C, mutant enzyme K898A) [Kurochkin 2017]; 0.088 s-1 for (7-methoxycoumarin-4-yl)acetyl-VEALYLVCGEK(2,4-dinitrophenyl)-OH (pH 7.3, 37°C, mutant enzyme W199K) [Stefanidis 2018]; 0.095 s-1 for (7-methoxycoumarin-4-yl)acetyl-VEALYLVCGEK(2,4-dinitrophenyl)-OH (pH 7.3, 37°C, mutant enzyme Y150K) [Stefanidis 2018]; 0.097 s-1 for (7-methoxycoumarin-4-yl)acetyl-VEALYLVCGEK(2,4-dinitrophenyl)-OH (pH 7.3, 37°C, mutant enzyme F202D) [Stefanidis 2018]; 0.097 s-1 for (7-methoxycoumarin-4-yl)acetyl-VEALYLVCGEK(2,4-dinitrophenyl)-OH (pH 7.3, 37°C, mutant enzyme F202K) [Stefanidis 2018]; 0.1 s-1 for (7-methoxycoumarin-4-yl)acetyl-VEALYLVCGEK(2,4-dinitrophenyl)-OH (pH 7.3, 37°C, mutant enzyme F141W) [Stefanidis 2018]; 0.108 s-1 for (7-methoxycoumarin-4-yl)acetyl-VEALYLVCGEK(2,4-dinitrophenyl)-OH (pH 7.3, 37°C, mutant enzyme F820Y) [Stefanidis 2018]; 0.123 s-1 for (7-methoxycoumarin-4-yl)acetyl-VEALYLVCGEK(2,4-dinitrophenyl)-OH (pH 7.3, 37°C, mutant enzyme F141N) [Stefanidis 2018]; 0.143 s-1 for (7-methoxycoumarin-4-yl)acetyl-VEALYLVCGEK(2,4-dinitrophenyl)-OH (pH 7.3, 37°C, mutant enzyme Y150W) [Stefanidis 2018]; 0.148 s-1 for (7-methoxycoumarin-4-yl)acetyl-VEALYLVCGEK(2,4-dinitrophenyl)-OH (pH 7.3, 37°C, mutant enzyme F202W) [Stefanidis 2018]; 0.16 s-1 for (7-methoxycoumarin-4-yl)acetyl-VEALYLVCGEK(2,4-dinitrophenyl)-OH (pH 7.3, 37°C, mutant enzyme F820W) [Stefanidis 2018]; 0.16 s-1 for (7-methoxycoumarin-4-yl)acetyl-VEALYLVCGEK(2,4-dinitrophenyl)-OH (pH 7.3, 37°C, mutant enzyme W199Y) [Stefanidis 2018]; 0.17 s-1 for (7-methoxycoumarin-4-yl)acetyl-VEALYLVCGEK(2,4-dinitrophenyl)-OH (pH 7.3, 37°C, mutant enzyme F202N) [Stefanidis 2018]; 0.177 s-1 for (7-methoxycoumarin-4-yl)acetyl-VEALYLVCGEK(2,4-dinitrophenyl)-OH (pH 7.3, 37°C, mutant enzyme W199N) [Stefanidis 2018]
kcat in Homo sapiens: 0.178 s-1 for (7-methoxycoumarin-4-yl)acetyl-VEALYLVCGEK(2,4-dinitrophenyl)-OH (pH 7.3, 37°C, mutant enzyme F141Y) [Stefanidis 2018]; 0.18 s-1 for (7-methoxycoumarin-4-yl)acetyl-VEALYLVCGEK(2,4-dinitrophenyl)-OH (pH 7.3, 37°C, mutant enzyme W199A) [Stefanidis 2018]; 0.198 s-1 for (7-methoxycoumarin-4-yl)acetyl-VEALYLVCGEK(2,4-dinitrophenyl)-OH (pH 7.3, 37°C, wild-type enzyme) [Stefanidis 2018]; 0.2 s-1 for (7-methoxycoumarin-4-yl)acetyl-VEALYLVCGEK(2,4-dinitrophenyl)-OH (pH 7.3, 37°C, mutant enzyme F115Y) [Stefanidis 2018]; 0.22 s-1 for (7-methoxycoumarin-4-yl)acetyl-VEALYLVCGEK(2,4-dinitrophenyl)-OH (pH 7.3, 37°C, mutant enzyme F141A) [Stefanidis 2018]; 0.22 s-1 for (7-methoxycoumarin-4-yl)acetyl-VEALYLVCGEK(2,4-dinitrophenyl)-OH (pH 7.3, 37°C, mutant enzyme Y150F) [Stefanidis 2018]; 0.24 s-1 for (7-methoxycoumarin-4-yl)acetyl-VEALYLVCGEK(2,4-dinitrophenyl)-OH (pH 7.3, 37°C, mutant enzyme F202Y) [Stefanidis 2018]; 0.24 s-1 for (7-methoxycoumarin-4-yl)acetyl-VEALYLVCGEK(2,4-dinitrophenyl)-OH (pH 7.3, 37°C, mutant enzyme W199F) [Stefanidis 2018]; 0.29 s-1 for (7-methoxycoumarin-4-yl)acetyl-QKLVFFAEDVK(2,4-dinitrophenyl)-OH (pH 7.3, 37°C, mutant enzyme F820Y) [Stefanidis 2018]; 0.298 s-1 for (7-methoxycoumarin-4-yl)acetyl-QKLVFFAEDVK(2,4-dinitrophenyl)-OH (pH 7.3, 37°C, mutant enzyme Y150K) [Stefanidis 2018]; 0.33 s-1 for (7-methoxycoumarin-4-yl)acetyl-QKLVFFAEDVK(2,4-dinitrophenyl)-OH (pH 7.3, 37°C, mutant enzyme 141A) [Stefanidis 2018]; 0.338 s-1 for (7-methoxycoumarin-4-yl)acetyl-QKLVFFAEDVK(2,4-dinitrophenyl)-OH (pH 7.3, 37°C, mutant enzyme Y150F) [Stefanidis 2018]; 0.45 s-1 for (7-methoxycoumarin-4-yl)acetyl-QKLVFFAEDVK(2,4-dinitrophenyl)-OH (pH 7.3, 37°C, mutant enzyme Y150W) [Stefanidis 2018]; 0.53 s-1 for (7-methoxycoumarin-4-yl)acetyl-QKLVFFAEDVK(2,4-dinitrophenyl)-OH (pH 7.3, 37°C, mutant enzyme F202D) [Stefanidis 2018]; 0.57 s-1 for (7-methoxycoumarin-4-yl)acetyl-QKLVFFAEDVK(2,4-dinitrophenyl)-OH (pH 7.3, 37°C, mutant enzyme W199Y) [Stefanidis 2018]; 0.57 s-1 for (7-methoxycoumarin-4-yl)acetyl-QKLVFFAEDVK(2,4-dinitrophenyl)-OH (pH 7.3, 37°C, wild-type enzyme) [Stefanidis 2018]; 0.625 s-1 for (7-methoxycoumarin-4-yl)acetyl-QKLVFFAEDVK(2,4-dinitrophenyl)-OH (pH 7.3, 37°C, mutant enzyme 141W) [Stefanidis 2018]; 0.72 s-1 for (7-methoxycoumarin-4-yl)acetyl-QKLVFFAEDVK(2,4-dinitrophenyl)-OH (pH 7.3, 37°C, mutant enzyme F115Y) [Stefanidis 2018]; 0.725 s-1 for (7-methoxycoumarin-4-yl)acetyl-QKLVFFAEDVK(2,4-dinitrophenyl)-OH (pH 7.3, 37°C, mutant enzyme F115A) [Stefanidis 2018]
kcat in Homo sapiens: 0.73 s-1 for (7-methoxycoumarin-4-yl)acetyl-QKLVFFAEDVK(2,4-dinitrophenyl)-OH (pH 7.3, 37°C, mutant enzyme F115W) [Stefanidis 2018]; 0.735 s-1 for (7-methoxycoumarin-4-yl)acetyl-QKLVFFAEDVK(2,4-dinitrophenyl)-OH (pH 7.3, 37°C, mutant enzyme F202Y) [Stefanidis 2018]; 0.78 s-1 for (7-methoxycoumarin-4-yl)acetyl-QKLVFFAEDVK(2,4-dinitrophenyl)-OH (pH 7.3, 37°C, mutant enzyme 141Y) [Stefanidis 2018]; 0.803 s-1 for (7-methoxycoumarin-4-yl)acetyl-QKLVFFAEDVK(2,4-dinitrophenyl)-OH (pH 7.3, 37°C, mutant enzyme F202W) [Stefanidis 2018]; 0.85 s-1 for (7-methoxycoumarin-4-yl)acetyl-QKLVFFAEDVK(2,4-dinitrophenyl)-OH (pH 7.3, 37°C, mutant enzyme F820W) [Stefanidis 2018]; 1.1 s-1 for (7-methoxycoumarin-4-yl)acetyl-QKLVFFAEDVK(2,4-dinitrophenyl)-OH (pH 7.3, 37°C, mutant enzyme Y150F) [Stefanidis 2018]; 0.048 s-1 for Insulin (pH 7.4, 37°C) [Ivancic 2018]; 1.2 s-1 for 7-methoxycoumarin-4-yl-acetyl-RPPGFSAFK-2,4-dinitrophenyl (pH 7.0, 37°C, mutant enzyme R183Q) [Smith-Carpenter 2018]; 1.2 s-1 for (7-methoxycoumarin-4-yl)acetyl-KLVFFAEDK(Dnp)-OH (pH 7.0, 37°C, mutant enzyme R183Q) [Smith-Carpenter 2018]; 6.5 s-1 for 7-methoxycoumarin-4-yl-acetyl-RPPGFSAFK-2,4-dinitrophenyl (pH 7.0, 37°C, wild-type enzyme) [Smith-Carpenter 2018]; 7.5 s-1 for (7-methoxycoumarin-4-yl)acetyl-KLVFFAEDK(Dnp)-OH (pH 7.0, 37°C, wild-type enzyme) [Smith-Carpenter 2018]

Enzyme: EC 3.4.24.56: insulysin.

References:
[Kurochkin 2001] Kurochkin, I.V. Insulin-degrading enzyme: embarking on amyloid destruction (2001), Trends Biochem. Sci., 26, 421-425.
[Farris 2005] Farris, W.; Leissring, M.A.; Hemming, M.L.; Chang, A.Y.; Selkoe, D.J. Alternative splicing of human insulin-degrading enzyme yields a novel isoform with a decreased ability to degrade insulin and amyloid beta-protein (2005), Biochemistry, 44, 6513-6525.
[Im 2007] Im, H.; Manolopoulou, M.; Malito, E.; Shen, Y.; Zhao, J.; Neant-Fery, M.; Sun, C.Y.; Meredith, S.C.; Sisodia, S.S.; Leissring, M.A.; Tang, W.J. Structure of substrate-free human insulin-degrading enzyme (IDE) and biophysical analysis of ATP-induced conformational switch of IDE (2007), J. Biol. Chem., 282, 25453-25463.
[Malito 2008] Malito, E.; Ralat, L.A.; Manolopoulou, M.; Tsay, J.L.; Wadlington, N.L.; Tang, W.J. Molecular bases for the recognition of short peptide substrates and cysteine-directed modifications of human insulin-degrading enzyme (2008), Biochemistry, 47, 12822-12834.
[Ciaccio 2009] Ciaccio, C.; Tundo, G.R.; Grasso, G.; Spoto, G.; Marasco, D.; Ruvo, M.; Gioia, M.; Rizzarelli, E.; Coletta, M. Somatostatin: a novel substrate and a modulator of insulin-degrading enzyme activity (2009), J. Mol. Biol., 385, 1556-1567.
[Ralat 2009] Ralat, L.A.; Ren, M.; Schilling, A.B.; Tang, W.J. Protective role of Cys-178 against the inactivation and oligomerization of human insulin-degrading enzyme by oxidation and nitrosylation (2009), J. Biol. Chem., 284, 34005-34018.
[Cabrol 2009] Cabrol, C.; Huzarska, M.A.; Dinolfo, C.; Rodriguez, M.C.; Reinstatler, L.; Ni, J.; Yeh, L.A.; Cuny, G.D.; Stein, R.L.; Selkoe, D.J.; Leissring, M.A. Small-molecule activators of insulin-degrading enzyme discovered through high-throughput compound screening (2009), PLoS ONE, 4, e5274.
[Zhang 2010] Zhang, W.J.; Luo, X.; Guo, Z.Y. In vitro degradation of insulin-like peptide 3 by insulin-degrading enzyme (2010), Protein J., 29, 93-98.
[Hulse 2009] Hulse, R.E.; Ralat, L.A.; Wei-Jen, T. Structure, function, and regulation of insulin-degrading enzyme (2009), Vitam. Horm., 80, 635-648.
[Song 2011] Song, E.; Rodgers, D.; Hersh, L. Mixed dimers of insulin-degrading enzyme reveal a cis activation mechanism (2011), J. Biol. Chem., 286, 13853-13858.
[Ralat 2011a] Ralat, L.A.; Guo, Q.; Ren, M.; Funke, T.; Dickey, D.M.; Potter, L.R.; Tang, W.J. Insulin-degrading enzyme modulates the natriuretic peptide-mediated signaling response (2011), J. Biol. Chem., 286, 4670-4679.
[Ralat 2011b] Ralat, L.A.; Kalas, V.; Zheng, Z.; Goldman, R.D.; Sosnick, T.R.; Tang, W.J. Ubiquitin is a novel substrate for human insulin-degrading enzyme (2011), J. Mol. Biol., 406, 454-466.
[Charton 2014] Charton, J.; Gauriot, M.; Totobenazara, J.; Hennuyer, N.; Dumont, J.; Bosc, D.; Marechal, X.; Elbakali, J.; Herledan, A.; Wen, X.; Ronco, C.; Gras-Masse, H.; Heninot, A.; Pottiez, V.; Landry, V.; Staels, B.; Liang, W.; Leroux, F.; Tang, W.; Deprez, B.; De Structure-activity relationships of imidazole-derived 2-[N -carbamoylmethyl-alkylamino]acetic acids, dual binders of human insulin-degrading enzyme (2014), Eur. J. Med. Chem., 90, 547-567.
[Abdul-Hay 2012] Abdul-Hay, S.O.; Sahara, T.; McBride, M.; Kang, D.; Leissring, M.A. Identification of BACE2 as an avid beta-amyloid-degrading protease (2012), Mol. Neurodegener., 7, 46.
[Sharma 2015] Sharma, S.K.; Chorell, E.; Wittung-Stafshede, P. Insulin-degrading enzyme is activated by the C-terminus of alpha-synuclein (2015), Biochem. Biophys. Res. Commun., 466, 192-195 .
[Kurochkin 2017] Kurochkin, I.V.; Guarnera, E.; Wong, J.H.; Eisenhaber, F.; Berezovsky, I.N. Toward allosterically increased catalytic activity of insulin-degrading enzyme against amyloid peptides (2017), Biochemistry, 56, 228-239 .
[Stefanidis 2018] Stefanidis, L.; Fusco, N.D.; Cooper, S.E.; Smith-Carpenter, J.E.; Alper, B.J. Molecular determinants of substrate specificity in human insulin-degrading enzyme (2018), Biochemistry, 57, 4903-4914 .
[Ivancic 2018] Ivancic, V.A.; Krasinski, C.A.; Zheng, Q.; Meservier, R.J.; Spratt, D.E.; Lazo, N.D. Enzyme kinetics from circular dichroism of insulin reveals mechanistic insights into the regulation of insulin-degrading enzyme (2018), Biosci. Rep., 38, BSR20181416 .
[Durham 2015] Durham, T.B.; Toth, J.L.; Klimkowski, V.J.; Cao, J.X.; Siesky, A.M.; Alexander-Chacko, J.; Wu, G.Y.; Dixon, J.T.; McGee, J.E.; Wang, Y.; Guo, S.Y.; Cavitt, R.N.; Schindler, J.; Thibodeaux, S.J.; Calvert, N.A.; Coghlan, M.J.; Sindelar, D.K.; Christe, M.; Kiselyov, V.V.; Michael, M.D.; Sloop, K.W. Dual exosite-binding inhibitors of insulin-degrading enzyme challenge its role as the primary mediator of insulin clearance in vivo (2015), J. Biol. Chem., 290, 20044-20059 .
[Maianti 2019] Maianti, J.P.; Tan, G.A.; Vetere, A.; Welsh, A.J.; Wagner, B.K.; Seeliger, M.A.; Liu, D.R. Substrate-selective inhibitors that reprogram the activity of insulin-degrading enzyme (2019), Nat. Chem. Biol., 15, 565-574 .
[Smith-Carpenter 2018] Smith-Carpenter, J.E.; Alper, B.J. Functional requirement for human pitrilysin metallopeptidase 1 arginine 183, mutated in amyloidogenic neuropathy (2018), Protein Sci., 27, 861-873 .